Agtrap (MGI:MGI:1339977)
Organism: Mus musculus
Type: Gene Ontology causal activity model

Annotated activities:
- Agtrap has angiotensin type II receptor activity [PMID 10425188]
- Agtrap acts causally upstream of or within regulation of blood pressure [PMID 10425188]